EC 3.2.2.1: purine nucleosidase (BRENDA) (part 4 of 5)
Reaction: a purine nucleoside + H2O = D-ribose + a purine base

kcat/KM:
- 0.0026 mM-1 s-1 for uridine (at pH 7.0 and 35°C); Trypanosoma brucei brucei [Vandemeulebroucke 2010]
- 0.013 mM-1 s-1 for Inosine (mutant C253A, ApH 7.5, 25°C); Caenorhabditis elegans [Singh 2017]
- 0.017 mM-1 s-1 for guanosine (mutant C253A, ApH 7.5, 25°C); Caenorhabditis elegans [Singh 2017]
- 0.044 mM-1 s-1 for adenosine (mutant C253A, ApH 7.5, 25°C); Caenorhabditis elegans [Singh 2017]
- 0.1 mM-1 s-1 for Inosine (pH 7.5, 30°C, mutant Y241A); Physcomitrium patens [Kopecna 2013]
- 0.112 mM-1 s-1 for Inosine (mutant C42A, pH 7.5, 25°C); Caenorhabditis elegans [Singh 2017]
- 0.202 mM-1 s-1 for guanosine (mutant C42A, pH 7.5, 25°C); Caenorhabditis elegans [Singh 2017]
- 0.245 mM-1 s-1 for adenosine (mutant C42A, pH 7.5, 25°C); Caenorhabditis elegans [Singh 2017]
- 0.33 mM-1 s-1 for 5'-deoxyadenosine (at pH 7.0 and 35°C); Trypanosoma brucei brucei [Vandemeulebroucke 2010]
- 0.4 mM-1 s-1 for Xanthosine (pH 7.5, 30°C, mutant Y241A); Physcomitrium patens [Kopecna 2013]
- 0.51 mM-1 s-1 for Inosine (pH 7.5, 30°C, mutant Y249A); Physcomitrium patens [Kopecna 2013]
- 0.62 mM-1 s-1 for Inosine (pH 7.5, 30°C, mutant Y255A); Physcomitrium patens [Kopecna 2013]
- 1 mM-1 s-1 for Inosine (pH 7.5, 30°C, mutant H245A); Physcomitrium patens [Kopecna 2013]
- 1.2 mM-1 s-1 for Inosine (pH 7.5, 30°C, mutant Y244A); Physcomitrium patens [Kopecna 2013]
- 1.2 mM-1 s-1 for Xanthosine (pH 7.5, 30°C, mutant Y255A); Physcomitrium patens [Kopecna 2013]
- 1.574 mM-1 s-1 for Inosine (wild-type, pH 7.5, 25°C); Caenorhabditis elegans [Singh 2017]
- 1.8 mM-1 s-1 for Xanthosine (pH 7.5, 30°C, mutant Y249A); Physcomitrium patens [Kopecna 2013]
- 1.89 mM-1 s-1 for 4-nitrophenylriboside (mutant C253A, ApH 7.5, 25°C); Caenorhabditis elegans [Singh 2017]
- 1.9 mM-1 s-1 for cytidine (at pH 7.0 and 35°C); Trypanosoma brucei brucei [Vandemeulebroucke 2010]
- 10 mM-1 s-1 for Inosine (pH 7.5, 30°C, mutant D252A); Physcomitrium patens [Kopecna 2013]
- 1090 mM-1 s-1 for adenosine (recombinant enzyme, pH 7.3, 37°C); Trypanosoma brucei [Giannese 2013]
- 11 mM-1 s-1 for Xanthosine (pH 7.5, 30°C, mutant D252A); Physcomitrium patens [Kopecna 2013]
- 1190 mM-1 s-1 for Inosine (recombinant enzyme, pH 7.3, 37°C); Trypanosoma brucei [Giannese 2013]
- 12 mM-1 s-1 for 2'-O-methyluridine (pH 7.0, 28°C); Lentilactobacillus buchneri [Mitsukawa 2016]
- 121.88 mM-1 s-1 for 4-nitrophenylriboside (wild-type, pH 7.5, 25°C); Caenorhabditis elegans [Singh 2017]
- 15000 mM-1 s-1 for Inosine (at pH 7.0 and 35°C); Trypanosoma brucei brucei [Vandemeulebroucke 2010]
- 16 mM-1 s-1 for Xanthosine (pH 7.5, 30°C, recombinant enzyme); Zea mays [Kopecna 2013]
- 1900 mM-1 s-1 for ethenoadenosine (at pH 7.0 and 35°C); Trypanosoma brucei brucei [Vandemeulebroucke 2010]
- 2.103 mM-1 s-1 for guanosine (wild-type, pH 7.5, 25°C); Caenorhabditis elegans [Singh 2017]
- 2.6 mM-1 s-1 for Inosine (mutant enzyme H79A, pH and temperature not specified in the publication); Saccharolobus solfataricus [Minici 2012]
- 2.8 mM-1 s-1 for Xanthosine (pH 7.5, 30°C, mutant Y244A); Physcomitrium patens [Kopecna 2013]
- 22 mM-1 s-1 for Xanthosine (at pH 7.0 and 35°C); Trypanosoma brucei brucei [Vandemeulebroucke 2010]
- 240 mM-1 s-1 for adenosine (kcat_Km above 240/sec*mM, at pH 7.0 and 35°C); Trypanosoma brucei brucei [Vandemeulebroucke 2010]
- 27 mM-1 s-1 for 4-nitrophenyl beta-D-ribofuranoside (at pH 7.0 and 35°C); Trypanosoma brucei brucei [Vandemeulebroucke 2010]
- 29.46 mM-1 s-1 for 7-methylguanosine (wild-type, pH 7.5, 25°C); Caenorhabditis elegans [Singh 2017]
- 3.6 mM-1 s-1 for Xanthosine (pH 7.5, 30°C, mutant H245A); Physcomitrium patens [Kopecna 2013]
- 34.1 mM-1 s-1 for Inosine (wild-type enzyme, pH and temperature not specified in the publication); Saccharolobus solfataricus [Minici 2012]
- 36 mM-1 s-1 for Inosine (pH 7.5, 30°C, recombinant enzyme); Zea mays [Kopecna 2013]
- 38.82 mM-1 s-1 for 7-methylguanosine (mutant C253A, ApH 7.5, 25°C); Caenorhabditis elegans [Singh 2017]
- 380 mM-1 s-1 for purine riboside (at pH 7.0 and 35°C); Trypanosoma brucei brucei [Vandemeulebroucke 2010]
- 40.63 mM-1 s-1 for 4-nitrophenylriboside (mutant C42A, pH 7.5, 25°C); Caenorhabditis elegans [Singh 2017]
- 41 mM-1 s-1 for 3-deazaadenosine (at pH 7.0 and 35°C); Trypanosoma brucei brucei [Vandemeulebroucke 2010]
- 45.28 mM-1 s-1 for 7-methylguanosine (mutant C42A, pH 7.5, 25°C); Caenorhabditis elegans [Singh 2017]
- 49 mM-1 s-1 for Xanthosine (pH 7.5, 30°C, mutant D250A); Physcomitrium patens [Kopecna 2013]
- 499 mM-1 s-1 for guanosine (recombinant enzyme, pH 7.3, 37°C); Trypanosoma brucei [Giannese 2013]
- 5.429 mM-1 s-1 for adenosine (wild-type, pH 7.5, 25°C); Caenorhabditis elegans [Singh 2017]
- 51 mM-1 s-1 for Xanthosine (pH 7.5, 30°C, mutant E247A); Physcomitrium patens [Kopecna 2013]
- 53 mM-1 s-1 for Inosine (pH 7.5, 30°C, mutant D250A); Physcomitrium patens [Kopecna 2013]
- 61 mM-1 s-1 for Inosine (pH 7.5, 30°C, mutant E247A); Physcomitrium patens [Kopecna 2013]
- 61 mM-1 s-1 for Xanthosine (pH 7.5, 30°C, wild-type enzyme); Physcomitrium patens [Kopecna 2013]
- 700 mM-1 s-1 for 2-aminopurine riboside (at pH 7.0 and 35°C); Trypanosoma brucei brucei [Vandemeulebroucke 2010]
- 77 mM-1 s-1 for Inosine (pH 7.5, 30°C, wild-type enzyme); Physcomitrium patens [Kopecna 2013]
- 8300 mM-1 s-1 for guanosine (at pH 7.0 and 35°C); Trypanosoma brucei brucei [Vandemeulebroucke 2010]

Specific activity:
- 0.047 µmol/min/mg; Crithidia fasciculata [Parkin 1991]
- 0.432 µmol/min/mg; Vigna unguiculata [Atkins 1989]
- 0.671 µmol/min/mg (pH 7.0, 28°C); Lentilactobacillus buchneri [Mitsukawa 2016]
- 1.32 µmol/min/mg (in 50 mM HEPES, pH 7.3, with guanosine as substrate); Bacillus thuringiensis [Liang 2008]
- 11.3 µmol/min/mg (pH 7.2, 37°C); Salmonella enterica [Hansen 2005]
- 11.76 µmol/min/mg (in 50 mM HEPES, pH 7.3, with adenosine as substrate); Bacillus thuringiensis [Liang 2008]
- 4 µmol/min/mg; Aspergillus niger [Hassan 1979]
- 50 µmol/min/mg (hydrolysis of inosine); Trypanosoma brucei [Parkin 1996]
- 55 µmol/min/mg; Aspergillus niger [Kuwahara 1978]
- 57.2 µmol/min/mg (in 50 mM HEPES, pH 7.3, with inosine as substrate); Bacillus thuringiensis [Liang 2008]
- 90.3 µmol/min/mg; Brucella anthropi [Ogawa 2001]

Function:
- active site structure, homology modelling, overview; Saccharolobus solfataricus [Porcelli 2012b]
- all plant nucleoside N-ribohydrolases exhibit a conserved sequence motif, DTDPGIDD, at the N-terminus, and the second Asp of the DTDPGIDD conserved motif functions as the active site base; Zea mays [Kopecna 2013]
- molecular mechanism underlying the conformational change necessary for enzymatic catalysis, overview; Trypanosoma brucei [Giannese 2013]
- regulation mechanisms of key residues and loops 1 and 2 for the base release, molecular dynamics simulations, overview. The base release process is not the rate-limiting step in the entire hydrolysis process, and the very low barrier of about 5.6 kcal/mol can bewashed out easily by the notable exothermicity fromthe substrate hydrolysis step. Glu82/Trp83 in loop 1 and His247/Arg252 in loop 2 are important to modulate the base release. Partial helix-to-coil change of loop 2 occurs along with the base release process; Trypanosoma vivax [Chen 2013]
- the presence of a tyrosine at position 249 (PpNRH1 numbering) confers high hydrolase activity for purine ribosides. All plant nucleoside N-ribohydrolases exhibit a conserved sequence motif, DTDPGIDD, at the N-terminus, and the second Asp of the DTDPGIDD conserved motif functions as the active site base; Physcomitrium patens [Kopecna 2013]
- malfunction (changes in the levels of purine, pyrimidine, and cytokinin metabolites in knockout mutants, phenotypes, overview); Physcomitrium patens [Kopecna 2013]
- physiological function (both isoforms URH1 and URH2 are unimportant for seedling establishment and plant growth, both isoform URH1 and URH2 are required for efficient inosine and xanthosine hydrolytic activity); Arabidopsis thaliana [Riegler 2011]
- physiological function (isoform NSH3 functions as an extracellular, purine-specific hydrolase that is involved in degradation of extracellular nucleosides and participates in wound and pathogen responses); Arabidopsis thaliana [Jung 2011]

Localisation:
- cytosol; Arabidopsis thaliana [Riegler 2011]
- exosporium; Bacillus thuringiensis [Liang 2008]
- extracellular; Aedes aegypti, Arabidopsis thaliana [Ribeiro 2003, Jung 2011]

Source tissue:
- amastigote; Leishmania mexicana, Trypanosoma cruzi [Hassan 1986, Hassan 1985, Gutteridge 1981]
- bloodstream form; Trypanosoma brucei [Parkin 1996]
- callus; Glycine max [Larsen 1987]
- epimastigote; Trypanosoma cruzi [Gutteridge 1981]
- leaf; Pisum sativum, Glycine max, Arabidopsis thaliana [Christensen 1983, Riegler 2011, Jung 2011]
- mycelium; Aspergillus niger [Kuwahara 1978]
- nodule; Pisum sativum, Glycine max [Christensen 1983]
- nodule (N2-fixing, nodulated with Rhizobium strain B 756); Vigna unguiculata [Atkins 1989]
- nodule (substantial increase in specific activity over root level concomitant with development of effective nodules); Glycine max [Larsen 1987]
- promastigote; Leishmania donovani, Leishmania tarentolae, Leishmania mexicana [Hassan 1986, Hassan 1985]
- root; Pisum sativum, Glycine max, Arabidopsis thaliana [Christensen 1983, Riegler 2011]
- salivary gland (secreted, activity is much larger in female salivary glands than in male); Aedes aegypti [Ribeiro 2003]
- spore; Bacillus thuringiensis [Liang 2008]
- spore (coats); Bacillus cereus [Srivastava 1981]
- spore (intact or germinated); Bacillus cereus [Agrawal 1974]
- stem; Pisum sativum, Glycine max [Christensen 1983]
- trypanosomoid form; Crithidia fasciculata, Herpetomonas muscarum [Hassan 1986]
- trypomastigote; Trypanosoma cruzi [Gutteridge 1981]
- vegetative; Bacillus cereus [Agrawal 1974]

Variants:
- RNAi knockdown of IAG-NH, by providing adenine, methylthioadenosine phosphorylase can circumvent IAG-NH function; Trypanosoma brucei brucei [Berg 2010]
- generation of a functional gene knockout of PpNRH1 using a gene-replacement vector. Phenotype and Growth of enzyme knockout mutant in medium with nucleosides as the sole nitrogen source, overview; Physcomitrium patens [Kopecna 2013]
- isoform rih1 and rih2 deletion mutants show a decrease in cell growth on minimal medium supplemented with pyrimidine and pyrimidine/purine nucleosides and lead to inability of the mutant to utilize purine and pyrimidine nucleosides as sole carbon source on minimal medium; Corynebacterium ammoniagenes [Kim 2006]
- the loop deletion mutant 3G hydrolyzes guanosine and 2-aminopurine riboside with a turnover comparable to that of the wild type, but an increase in Km is observed for both substrates, 7-methyl guanosine is hydrolyzed even faster by 3G compared with the wild type and hardly any difference is observed in the Km; Trypanosoma vivax [Vandemeulebroucke 2008]
- C248P (mutant shows decreased kcat value compared to the wild type enzyme using guanosine as substrate); Trypanosoma vivax [Vandemeulebroucke 2008]
- C253A (kcat/KM values for the hydrolysis of inosine, adenosine and guanosine are reduced by a factor of about 120fold compared to the wild-tpe enzyme); Caenorhabditis elegans [Singh 2017]
- C42A (the kcat/KM values for the hydrolysis of inosine, adenosine, and guanosine are reduced by a factor of about 14-, 22-, and 10fold, respectively, compared to the wild-type enzyme); Caenorhabditis elegans [Singh 2017]
- D250A (site-directed mutagenesis, the mutant shows reduced activity compared to the wild-type enzyme); Physcomitrium patens [Kopecna 2013]
- D252A (site-directed mutagenesis, the mutant shows reduced activity compared to the wild-type enzyme); Physcomitrium patens [Kopecna 2013]
- D253P (mutant shows increased kcat value compared to the wild type enzyme using guanosine as substrate); Trypanosoma vivax [Vandemeulebroucke 2008]
- D25A (site-directed mutagenesis, inactive mutant); Physcomitrium patens [Kopecna 2013]
- D8A (site-directed mutagenesis, the mutant shows highly reduced activity compared to the wild-type enzyme); Zea mays [Kopecna 2013]
- E247A (site-directed mutagenesis, the mutant shows reduced activity compared to the wild-type enzyme); Physcomitrium patens [Kopecna 2013]
- E249P (mutant shows decreased kcat value compared to the wild type enzyme using guanosine as substrate); Trypanosoma vivax [Vandemeulebroucke 2008]
- H245A (site-directed mutagenesis, the mutant shows reduced activity compared to the wild-type enzyme); Physcomitrium patens [Kopecna 2013]
- H247P (mutant shows increased kcat value compared to the wild type enzyme using guanosine as substrate); Trypanosoma vivax [Vandemeulebroucke 2008]
- H79A (kcat/Km for inosine is 13fold lower than wild-type value); Saccharolobus solfataricus [Minici 2012]
- H99A (site-directed mutagenesis, inactive mutant); Physcomitrium patens [Kopecna 2013]
- L221Y/N228V (site-directed mutagenesis, altered substrate specificity and cleavage pattern, as well as catalytic efficiency compared to the wild-type enzyme); Saccharolobus solfataricus [Porcelli 2012b]
- L250P (mutant shows decreased kcat value compared to the wild type enzyme using guanosine as substrate); Trypanosoma vivax [Vandemeulebroucke 2008]
- L251P (mutant shows increased kcat value compared to the wild type enzyme using guanosine as substrate); Trypanosoma vivax [Vandemeulebroucke 2008]
- R252P (mutant shows increased kcat value compared to the wild type enzyme using guanosine as substrate); Trypanosoma vivax [Vandemeulebroucke 2008]
- Y241A (site-directed mutagenesis, the mutant shows reduced activity compared to the wild-type enzyme); Physcomitrium patens [Kopecna 2013]
- Y244A (site-directed mutagenesis, the mutant shows reduced activity compared to the wild-type enzyme); Physcomitrium patens [Kopecna 2013]
- Y249A (site-directed mutagenesis, the mutant shows reduced activity compared to the wild-type enzyme); Physcomitrium patens [Kopecna 2013]
- Y255A (site-directed mutagenesis, the mutant shows reduced activity compared to the wild-type enzyme); Physcomitrium patens [Kopecna 2013]

Subunits:
- x * 35600, SDS-PAGE; Leishmania major [Miller 2007]
- x * 35892, isoform rih1, calculated, x * 32310, isoform rih2, calculated; Corynebacterium ammoniagenes [Kim 2006]
- x * 40000, SDS-PAGE; Giardia intestinalis [Sterk 2007]
- dimer (2 * 35759, electrospray ionization mass spectrometry); Trypanosoma brucei [Parkin 1996]
- dimer (2 * 41000, SDS-PAGE); Trypanosoma brucei [Parkin 1996]
- homodimer (2 * 34325, calculated from sequence of cDNA); Saccharolobus solfataricus [Porcelli 2009]
- homotetramer (x-ray crystallography); Trypanosoma brucei brucei [Vandemeulebroucke 2010]
- pentamer (5 * 30600, SDS-PAGE); Vigna unguiculata [Atkins 1989]
- tetramer (4 * 33100, calculated); Salmonella enterica [Hansen 2005]
- tetramer (4 * 34000, SDS-PAGE); Crithidia fasciculata, Lentilactobacillus buchneri [Parkin 1991, Mitsukawa 2016]
- tetramer (4 * 38000); Caenorhabditis elegans [Versees 2003]
- tetramer (4 * 39000); Campylobacter jejuni [Versees 2003]
- tetramer (4 * 40000, SDS-PAGE); Brucella anthropi [Ogawa 2001]

Molecular weight:
- 128000 Da (sucrose density gradient centrifugation); Salmonella enterica [Hansen 2005]
- 130000 Da (gel filtration); Lentilactobacillus buchneri [Mitsukawa 2016]
- 142000 Da (gel filtration); Salmonella enterica [Hansen 2005]
- 143000 Da (gel filtration); Crithidia fasciculata [Parkin 1991]
- 160000 Da (gel filtration); Vigna unguiculata [Atkins 1989]
- 172000 Da (gel filtration); Brucella anthropi [Ogawa 2001]
- 205000 Da (gel filtration); Leishmania mexicana [Koszalka 1979]
- 30600 Da (5 * 30600, SDS-PAGE); Vigna unguiculata [Atkins 1989]
- 32310 Da (x * 35892, isoform rih1, calculated, x * 32310, isoform rih2, calculated); Corynebacterium ammoniagenes [Kim 2006]
- 33100 Da (4 * 33100, calculated); Salmonella enterica [Hansen 2005]
- 34000 Da (4 * 34000, SDS-PAGE); Crithidia fasciculata [Parkin 1991]
- 34325 Da (2 * 34325, calculated from sequence of cDNA); Saccharolobus solfataricus [Porcelli 2009]
- 35000 Da (subunit, SDS-PAGE); Saccharolobus solfataricus [Porcelli 2009]
- 35600 Da (x * 35600, SDS-PAGE); Leishmania major [Miller 2007]
- 35759 Da (2 * 35759, electrospray ionization mass spectrometry); Trypanosoma brucei [Parkin 1996]
- 35892 Da (x * 35892, isoform rih1, calculated, x * 32310, isoform rih2, calculated); Corynebacterium ammoniagenes [Kim 2006]
- 36200 Da (calculated from amino acid sequence); Bacillus thuringiensis [Liang 2008]
- 38000 Da (4 * 38000); Caenorhabditis elegans [Versees 2003]
- 39000 Da (4 * 39000); Campylobacter jejuni [Versees 2003]
- 40000 Da (4 * 40000, SDS-PAGE); Brucella anthropi [Ogawa 2001]
- 40000 Da (x * 40000, SDS-PAGE); Giardia intestinalis [Sterk 2007]
- 41000 Da (2 * 41000, SDS-PAGE); Trypanosoma brucei [Parkin 1996]
- 51500 Da (gel filtration); Aedes aegypti [Ribeiro 2003]
- 68650 Da (calculated from sequence of cDNA); Saccharolobus solfataricus [Porcelli 2009]
- 71000 Da (gel filtration); Trypanosoma brucei [Parkin 1996]

pH optimum:
- 3-4; Aspergillus niger [Hassan 1979]
- 3.5 (hydrolysis of 3'-AMP); Aspergillus niger [Kuwahara 1978]
- 4; Aspergillus terricola [Abu-Shady 1994]
- 4-4.5 (degradation of NAD+); Aspergillus niger [Kuwahara 1978]
- 4.5 (hydrolysis of guanosine); Brucella anthropi [Ogawa 2001]
- 5.5 (hydrolysis of inosine); Brucella anthropi [Ogawa 2001]
- 6; Bacillus thuringiensis [Liang 2008]
- 6 (hydrolysis of inosine); Aedes aegypti [Ribeiro 2003]
- 6.5 (hydrolysis of adenosine); Brucella anthropi [Ogawa 2001]
- 6.5 (hydrolysis of inosine or uridine); Lactobacillus delbrueckii [Takagi 1956]
- 6.6 (substrate xanthosine); Salmonella enterica [Hansen 2005]
- 6.7; Leishmania mexicana [Koszalka 1979]
- 7; Trypanosoma brucei [Parkin 1996]
- 7-8; Glycine max [Christensen 1983]
- 7.3 (assay at); Trypanosoma brucei [Giannese 2013]
- 7.5 (assay at); Physcomitrium patens, Zea mays [Kopecna 2013]
- 7.5-8.5 (hydrolysis of inosine and xanthosine); Vigna unguiculata [Atkins 1989]
- 7.8 (substrate inosine); Salmonella enterica [Hansen 2005]

pH range:
- 1.5-5.3 (about 50% of maximal activity at pH 1.5 and at pH 5.3); Aspergillus niger [Hassan 1979]
- 3.5-9 (hydrolysis of purine nucleosides); Brucella anthropi [Ogawa 2001]
- 5-10 (inosine hydrolase activity of the purified recombinant IunH is detected over a wide range of pH values, the highest activity being obtained at pH 6); Bacillus thuringiensis [Liang 2008]
- 5-8 (pH 5.0: about 55% of maximal activity, pH 8.0: about 40% of maximal activity); Aedes aegypti [Ribeiro 2003]
- 9 (substrate inosine, more than 50% of maximum activity); Salmonella enterica [Hansen 2005]

Temperature optimum:
- 105 °C; Saccharolobus solfataricus [Porcelli 2009]
- 30 °C (assay at); Physcomitrium patens, Zea mays [Kopecna 2013]
- 37 °C (assay at); Trypanosoma brucei [Giannese 2013]
- 50 °C; Aspergillus terricola, Brucella anthropi [Abu-Shady 1994, Ogawa 2001]
- 60 °C; Aspergillus niger, Pectobacterium carotovorum [Hassan 1979, Zaks 1997]
- 70 °C; Lentilactobacillus buchneri [Mitsukawa 2016]
- 80 °C; Bacillus thuringiensis [Liang 2008]

Temperature range:
- 30-70 °C (30°C: about 35% of maximal activity, 70°C: about 20% of maximal activity); Aspergillus niger [Hassan 1979]
- 30-70 °C (more than 80% of maximum activity); Lentilactobacillus buchneri [Mitsukawa 2016]
- 40-100 °C (the activity is stable over a wide temperature range, the highest activity being at 80°C with high activity being maintained up to 100°C); Bacillus thuringiensis [Liang 2008]
- 40-70 °C (40°C: about 55% of maximal activity with inosine, about 45% of maximal activity with guanosine, about 40% of maximal activity with adenosine, 70°C: about 30% of maximal activity with inosine, about 35% of maximal activity with guanosine, about 25% of maximal activity with adenosine); Aspergillus terricola [Abu-Shady 1994]
- 60-115 °C (the enzyme is highly thermoactive, its activity increases sharply up to the optimal temperature of 105°C and 50% activity is still observed at 115°C); Saccharolobus solfataricus [Porcelli 2009]

pI:
- 4.9 (isoelectrofocusing); Aedes aegypti [Ribeiro 2003]
- 5.9 (estimated isoelectric point); Saccharolobus solfataricus [Porcelli 2009]

pH stability:
- 3-10 (1 h, more than 70% residual activity); Lentilactobacillus buchneri [Mitsukawa 2016]
- 3-9 (90 min, 37°C); Aspergillus niger [Kuwahara 1978]
- 4 (30°C, 30 min, retains 40% of the initial activity); Brucella anthropi [Ogawa 2001]
- 5-10 (stable); Trypanosoma brucei [Parkin 1996]
- 5.5-9.7 (stable); Crithidia fasciculata [Parkin 1991]
- 6-8.5 (30°C, 30 min, enzyme retains more than 80% of the initial activity); Brucella anthropi [Ogawa 2001]
- 6.2 (unstable); Lactobacillus delbrueckii [Takagi 1956]
- 7.5 (stable); Lactobacillus delbrueckii [Takagi 1956]
- 8 (unstale); Aspergillus niger [Hassan 1979]
- 8.6 (stable); Lactobacillus delbrueckii [Takagi 1956]
- 9 (30°C, 30 min, retains 40% of the initial activity); Brucella anthropi [Ogawa 2001]
- 9.5 (0.05 M glycine-NaOH, 30% loss of activity); Bacillus cereus [Srivastava 1981]

Thermal stability:
- cells grown at 34°C: likely development of heat resistance characteristics in the enzyme appears to take place between 11 and 12 h. Cells grown at 30°C: linear increase in heat resistance characteristics from 8 to 12 h, with a sudden spurt at 13 h; Bacillus cereus [Agrawal 1975]
- the vegetative cells of the organism synthesize the heat-sensitive, octyl alcohol-resistant form of the enzyme which becomes resistant to heat at the same time as the cells develop heat resistance; Bacillus cereus [Agrawal 1974]
- 100-110 °C (IAG-NH is characterized by extreme thermodynamic stability with a melting temperature at 107°C, it retains full activity after 1 h incubation at 90°C and shows half-lives of 45 min, 30 min and 15 min at 100°C, 105°C, and 110°C, respectively); Saccharolobus solfataricus [Porcelli 2009]
- 108 °C (no thermal unfolding transition can be obtained up to 108°C); Saccharolobus solfataricus [Porcelli 2012a]
- 40 °C (pH 6.0, 30 min, stable up to); Brucella anthropi [Ogawa 2001]
- 50 °C (12 h, no loss of activity); Salmonella enterica [Hansen 2005]
- 50 °C (20 min, stable); Bacillus cereus [Srivastava 1981]
- 50 °C (30 min, stable, activity increases by more than 2 times during this period); Neurospora crassa [Mattoo 1979]
- 50 °C (pH 6.0, 30 min, 50% loss of activity); Brucella anthropi [Ogawa 2001]
- 60 °C (10 min, no loss of activity); Salmonella enterica [Hansen 2005]
- 60 °C (15 min in absence of substrate, 54-86% loss of activity); Aspergillus terricola [Abu-Shady 1994]
- 60 °C (60 min, complete loss of activity. 30 min, 30% loss of activity); Aspergillus niger [Hassan 1979]
- 60 °C (pH 6.0, 30 min, 80% loss of activity); Brucella anthropi [Ogawa 2001]
- 70 °C (10 min, no loss of activity); Salmonella enterica [Hansen 2005]
- 70 °C (20 min, 18% loss of activity); Bacillus cereus [Srivastava 1981]
- 80 °C (half-life 5.9 min); Salmonella enterica [Hansen 2005]
- 93 °C (thermally denatured under reducing conditions); Saccharolobus solfataricus [Porcelli 2012a]

Stability:
- dithioerythritol, 50 mM, 69% inhibition; Bacillus cereus [Srivastava 1981]
- IAG-NH is characterized by remarkable resistance to guanidinium chloride-induced unfolding; Saccharolobus solfataricus [Porcelli 2009]
- much activity is lost on lyophilization or dialysis even against the alkaline buffers; Lactobacillus delbrueckii [Takagi 1956]
- once thawed, enzyme stocks are kept at 4°C and used over a period of several days but never refrozen to avoid activity loss; Trypanosoma vivax [Vandemeulebroucke 2008]
- urea, 8 M, 49% loss of activity; Bacillus cereus [Srivastava 1981]
- urea, 8 M, plus dithiothreitol, 50 mM, 48% inhibition; Bacillus cereus [Srivastava 1981]

References:
[Koszalka 1979] Koszalka, G.W.; Krenitsky, T.A. Nucleosidases from Leishmania donovani. Pyrimidine ribonucleosidase, purine ribonucleosidase, and a novel purine 2-deoxyribonucleosidase (1979), J. Biol. Chem., 254, 8185-8193.
[Atkins 1989] Atkins, C.A.; Shelp, B.J.; Storer, P.J. Purification and properties of purine nucleosidase from N2-fixing nodules of cowpea (Vigna unguiculata) (1989), J. Plant Physiol., 134, 447-452.
[Larsen 1987] Larsen, K.; Jochimsen, B.U. Appearance of purine-catabolizing enzymes in fix+ and fix- root nodules on soybean and effect of oxygen on the expression of the enzymes in callus tissue (1987), Plant Physiol., 85, 452-456.
[Hassan 1986] Hassan, H.F.; Coombs, G.H. A comparative study of the purine- and pyrimidine-metabolising enzymes of a range of trypanosomatids (1986), Comp. Biochem. Physiol. B, 84, 217-223.
[Christensen 1983] Christensen, T.M.I.E.; Jochimsen, B.U. Enzymes of ureide synthesis in pea and soybean (1983), Plant Physiol., 72, 56-59.
[Hassan 1985] Hassan, H.F.; Coombs, G.H. Leishmania mexicana: purine-metabolizing enzymes of amastigotes and promastigotes (1985), Exp. Parasitol., 59, 139-150.
[Mattoo 1979] Mattoo, A.K.; Dandekar, A.M.; Trivedi, J.P.; Majmudar, G.H.; Patel, D.M. Regulation of Neurospora crassa nucleosidases by some environmental factors (1979), Z. Allg. Mikrobiol., 19, 253-260.
[Kuwahara 1978] Kuwahara, M.; Fujii, T. Purification and some properties of NAD-degrading purine nucleosidase from Aspergillus niger (1978), Can. J. Biochem., 56, 345-348.
[Agrawal 1975] Agrawal, P.K.; Narayan, R.; Gollakota, K.G. The influence of growth and sporulation temperature on heat resistance of a bacterial nucleosidase (1975), Biochem. Biophys. Res. Commun., 63, 562-570.
[Parkin 1991] Parkin, D.W.; Horenstein, B.A.; Abdulah, D.R.; Estupinan, B.; Schramm, V.L. Nucleoside hydrolase from Crithidia fasciculata. Metabolic role, purification, specificity, and kinetic mechanism (1991), J. Biol. Chem., 266, 20658-20665.
[Parkin 1996] Parkin, D.W. Purine-specific nucleoside N-ribohydrolase from Trypanosoma brucei brucei (1996), J. Biol. Chem., 271, 21713-21719.
[Agrawal 1974] Agrawal, P.K.; Narayan, R.; Gollakota, K.G. Study of heat resistance in a bacterial nucleosidase (1974), Biochem. Biophys. Res. Commun., 60, 111-117.
[Srivastava 1981] Srivastava, O.P.; Fitz-James, P.C. Alteration by heat activation of enzymes localized in spore coats of Bacillus cereus (1981), Can. J. Microbiol., 27, 408-416.
[Takagi 1956] Takagi, Y.; Horecker, B.L. Purification and properties of a bacterial riboside riboside hydrolase (1956), J. Biol. Chem., 225, 77-86.
[Hassan 1979] Hassan, M.M.; El-Zainy, T.A.; Alla, A.M. Studies of some of the properties of purine nucleoside hydrolase from Aspergillus niger (1979), Egypt. J. Chem., 22, 189-196.
[Gutteridge 1981] Gutteridge, W.E.; Davies, M.J. Enzymes of purine salvage in Trypanosoma cruzi (1981), FEBS Lett., 127, 211-214.
[Abu-Shady 1994] Abu-Shady, M.R.; Elshafei, A.M.; El-Beih, F.M.; Mohamed, L.A. Hydrolytic cleavage of purine ribunucleosides by extracts of Aspergillus terricola (1994), Acta Microbiol. Pol., 43, 297-304.
[Versees 2003] Versees, W.; van Holsbeke, E.; de Vos, S.; Decanniere, K.; Zegers, I.; Steyaert, J. Cloning, preliminary characterization and crystallization of nucleoside hydrolases from Caenorhabditis elegans and Campylobacter jejuni (2003), Acta Crystallogr. Sect. D, D59, 1087-1089.
[Ogawa 2001] Ogawa, J.; Takeda, S.; Xie, S.X.; Hatanaka, H.; Ashikari, T.; Amachi, T.; Shimizu, S. Purification, characterization, and gene cloning of purine nucleosidase from Ochrobactrum anthropi (2001), Appl. Environ. Microbiol., 67, 1783-1787.
[Ribeiro 2003] Ribeiro, J.M.; Valenzuela, J.G. The salivary purine nucleosidase of the mosquito, Aedes aegypti (2003), Insect Biochem. Mol. Biol., 33, 13-22.
[Zaks 1997] Zaks, A.; Dodds, D.R. Application of biocatalysts and biotransformation to the synthesis of pharmaceuticals (1997), Drug Discov. Today, 2, 513-531.
[Hansen 2005] Hansen, M.R.; Dandanell, G. Purification and characterization of RihC, a xanthosine-inosine-uridine-adenosine-preferring hydrolase from Salmonella enterica serovar Typhimurium (2005), Biochim. Biophys. Acta, 1723, 55-62.
[Kim 2006] Kim, H.S.; Lee, J.H.; Lee, W.S.; Bang, W.G. Genes encoding ribonucleoside hydrolase 1 and 2 from Corynebacterium ammoniagenes (2006), Microbiology, 152, 1169-1177.
[Miller 2007] Miller, T.K.; Patel, C.; Selitrennikoff, C.P. Construction of a Saccharomyces cerevisiae strain expressing the Leishmania major nucleoside hydrolase gene (2007), Int. J. Antimicrob. Agents, 29, 103-107.
[Sterk 2007] Sterk, M.; Mueller, J.; Hemphill, A.; Mueller, N. Characterization of a Giardia lamblia WB C6 clone resistant to the isoflavone formononetin (2007), Microbiology, 153, 4150-4158.
[Porcelli 2009] Porcelli, M.; Peluso, I.; Marabotti, A.; Facchiano, A.; Cacciapuoti, G. Biochemical characterization and homology modeling of a purine-specific ribonucleoside hydrolase from the archaeon Sulfolobus solfataricus: insights into mechanisms of protein stabilization (2009), Arch. Biochem. Biophys., 483, 55-65.
[Vandemeulebroucke 2008] Vandemeulebroucke, A.; De Vos, S.; Van Holsbeke, E.; Steyaert, J.; Versees, W. A flexible loop as a functional element in the catalytic mechanism of nucleoside hydrolase from Trypanosoma vivax (2008), J. Biol. Chem., 283, 22272-22282.
[Liang 2008] Liang, L.; He, X.; Liu, G.; Tan, H. The role of a purine-specific nucleoside hydrolase in spore germination of Bacillus thuringiensis (2008), Microbiology, 154, 1333-1340.
[Berg 2010] Berg, M.; Kohl, L.; Van der Veken, P.; Joossens, J.; Al-Salabi, M.I.; Castagna, V.; Giannese, F.; Cos, P.; Versees, W.; Steyaert, J.; Grellier, P.; Haemers, A.; Degano, M.; Maes, L.; de Koning, H.P.; Augustyns, K. Evaluation of nucleoside hydrolase inhibitors for treatment of African trypanosomiasis (2010), Antimicrob. Agents Chemother., 54, 1900-1908.
[Vandemeulebroucke 2010] Vandemeulebroucke, A.; Minici, C.; Bruno, I.; Muzzolini, L.; Tornaghi, P.; Parkin, D.W.; Versees, W.; Steyaert, J.; Degano, M. Structure and mechanism of the 6-oxopurine nucleosidase from Trypanosoma brucei brucei (2010), Biochemistry, 49, 8999-9010.
[Riegler 2011] Riegler, H.; Geserick, C.; Zrenner, R. Arabidopsis thaliana nucleosidase mutants provide new insights into nucleoside degradation (2011), New Phytol., 191, 349-359.
[Jung 2011] Jung, B.; Hoffmann, C.; Moehlmann, T. Arabidopsis nucleoside hydrolases involved in intracellular and extracellular degradation of purines (2011), Plant J., 65, 703-711.
[Minici 2012] Minici, C.; Cacciapuoti, G.; De Leo, E.; Porcelli, M.; Degano, M. New determinants in the catalytic mechanism of nucleoside hydrolases from the structures of two isozymes from Sulfolobus solfataricus (2012), Biochemistry, 51, 4590-4599.
[Porcelli 2012a] Porcelli, M.; De Leo, E.; Del Vecchio, P.; Fuccio, F.; Cacciapuoti, G. Thermal unfolding of nucleoside hydrolases from the hyperthermophilic archaeon Sulfolobus solfataricus: role of disulfide bonds (2012), Protein Pept. Lett., 19, 369-374.
[Giannese 2013] Giannese, F.; Berg, M.; Van der Veken, P.; Castagna, V.; Tornaghi, P.; Augustyns, K.; Degano, M. Structures of purine nucleosidase from Trypanosoma brucei bound to isozyme-specific trypanocidals and a novel metalorganic inhibitor (2013), Acta Crystallogr. Sect. D, 69, 1553-1566.
[Porcelli 2012b] Porcelli, M.; De Leo, E.; Marabotti, A.; Cacciapuoti, G. Site-directed mutagenesis gives insights into substrate specificity of Sulfolobus solfataricus purine-specific nucleoside hydrolase (2012), Ann. Microbiol., 62, 881-887.
[Chen 2013] Chen, N.; Ge, H.; Xu, J.; Cao, Z.; Wu, R. Loop motion and base release in purine-specific nucleoside hydrolase: a molecular dynamics study (2013), Biochim. Biophys. Acta, 1834, 1117-1124.
[Kopecna 2013] Kopecna, M.; Blaschke, H.; Kopecny, D.; Vigouroux, A.; Koncitikova, R.; Novak, O.; Kotland, O.; Strnad, M.; Morera, S.; von Schwartzenberg, K. Structure and function of nucleoside hydrolases from Physcomitrella patens and maize catalyzing the hydrolysis of purine, pyrimidine, and cytokinin ribosides (2013), Plant Physiol., 163, 1568-1583.
[Mitsukawa 2016] Mitsukawa, Y.; Hibi, M.; Matsutani, N.; Horinouchi, N.; Takahashi, S.; Ogawa, J. A novel nucleoside hydrolase from Lactobacillus buchneri LBK78 catalyzing hydrolysis of 2-O-methylribonucleosides (2016), Biosci. Biotechnol. Biochem., 80, 1568-1576 .
[Singh 2017] Singh, R.K.; Steyaert, J.; Versees, W. Structural and biochemical characterization of the nucleoside hydrolase from C. elegans reveals the role of two active site cysteine residues in catalysis (2017), Protein Sci., 26, 985-996 .